EC 1.14.13.170: pentalenolactone D synthase

Reaction catalysed:
- 1-deoxy-11-oxopentalenate + NADPH + O2 + H(+) = pentalenolactone D + NADP(+) + H2O
Comments:
- Isolated from the bacteria Streptomyces exfoliatus and Streptomyces arenae.
- The ketone undergoes a biological Baeyer-Villiger reaction.
- Part of the pathway of pentalenolactone biosynthesis.
Class: Oxidoreductases (EC 1.-.-.-) > Acting on paired donors, with incorporation or reduction of molecular oxygen. The oxygen incorporated need not be derived from O2 (EC 1.14.-.-) > With NADH or NADPH as one donor, and incorporation of one atom of oxygen (EC 1.14.13.-)
Rhea reactions: 1-deoxy-11-oxopentalenate + NADPH + O2 + H(+) = pentalenolactone D + NADP(+) + H2O (RHEA:34635)
Cofactors recorded on its proteins: FAD (2)
Pathways recorded on its proteins:
- Antibiotic biosynthesis; pentalenolactone biosynthesis (2)

Swiss-Prot proteins (2 in 2 organisms):
- Streptomyces arenae: pntE (E3VWI7)
- Streptomyces exfoliatus (Streptomyces hydrogenans): penE (E3VWK3)
